Microglial phagocytosis
Parkinson's Disease Map. Organism: Homo sapiens.

Reactions and influences:
1. APOE + apoptotic neuron [apoptotic neuron] => TREM2 ligands (HSPD1:APOE) [apoptotic neuron] (association; PMID 26374899)
2. TREM2 ligands (HSPD1:APOE) [apoptotic neuron] => HSPD1 (PMID 23386811, 24886419)
3. TYROBP [microglia] + TREM2 [microglia] + SYK [microglia] => TYROBP:TREM2:SYK {active} [microglia] (catalysed by TREM2 ligands (HSPD1:APOE) [apoptotic neuron]; PMID 19457124, 19302484)
4. HSPD1 activates TREM2 [microglia] (PMID 19457124, 23386811)
5. TREM2 [microglia] activates TSPO mRNA [nucleus] (PMID 28189343)
6. TREM2 [microglia] activates cytokine production involved in inflammatory response (PMID 28189343)
7. TREM2 [microglia] activates TNF mRNA [nucleus] (PMID 28189343)
8. TREM2 [microglia] => TREM2 [microglia] (PMID 26374899)
9. TREM2 [microglia] activates phagocytosis [microglia] (PMID 26374899)
10. apoptotic neuron [apoptotic neuron] => apoptotic neuron [apoptotic neuron] (catalysed by phagocytosis [microglia]; PMID 24395130, 24646669, 23386811, 19302484, 18192027)
11. TYROBP:TREM2:SYK {active} [microglia] activates phagocytosis [microglia] (PMID 19457124, 23386811)
12. BDNF activates TRPC3 {active} [microglia] (PMID 28367116)
13. Ca2+ => Ca2+ [microglia] (transport; catalysed by TRPC3 {active} [microglia]; PMID 28367116)
14. Ca2+ [microglia] activates phagocytosis [microglia] (PMID 28367116)
15. DRD1 [microglia] + dopamine => DRD1:dopamine {active} [microglia] (PMID 25594175)
16. dopamine activates DRD3 {active} [microglia] (PMID 27693549)
17. NLRP3 [microglia] + cAMP [microglia] => NLRP3:cAMP [microglia] (catalysed by DRD1:dopamine {active} [microglia]; PMID 25594175)
18. NLRP3:cAMP [microglia] => NLRP3:cAMP [microglia] (catalysed by MARCHF7 [microglia]; PMID 25594175)
19. NLRP3:cAMP [microglia] triggers autophagy [microglia] (PMID 25594175)
20. autophagy [microglia] inhibits NLRP3 inflammasome complex (NLRP3:CASP1:PYCARD) [microglia] (PMID 25594175)
21. DRD3 {active} [microglia] activates activated microglia M1 [microglia] (PMID 27693549)
22. DRD3 {active} [microglia] activates inlfammatory response [microglia] (PMID 27693549)
23. activated microglia M1 [microglia] activates inlfammatory response [microglia] (PMID 27693549)
24. inlfammatory response [microglia] activates microglia cell mediated neurotoxicity [microglia] (PMID 27693549)
25. fibril (SNCA) + FCGR2B [microglia] => aggregated SNCA:FCGR2B (fibril (SNCA):FCGR2B) [microglia] (association; PMID 26342897)
26. aggregated SNCA:FCGR2B (fibril (SNCA):FCGR2B) [microglia] + PTPN6 [microglia] => aggregated SNCA:FCGR2B:PTPN6 (FCGR2B:PTPN6 {active}:fibril (SNCA)) [microglia] (association; requires aggregated SNCA:FCGR2B (fibril (SNCA):FCGR2B) [microglia]; PMID 26342897)
27. aggregated SNCA:FCGR2B:PTPN6 (FCGR2B:PTPN6 {active}:fibril (SNCA)) [microglia] inhibits phagocytosis [microglia] (PMID 26342897)
28. SNCA => SNCA [microglia] (catalysed by endocytosis [microglia]; PMID 27084336)
29. PRKAA1 [microglia] => PRKAA1 {phosphorylated at T172} [microglia] (inhibited by SNCA [microglia]; PMID 27084336)
30. CTSB [lysosome] => CTSB [microglia] (transport; requires SNCA [microglia]; PMID 27084336)
31. PRKAA1 {phosphorylated at T172} [microglia] inhibits ROS [microglia] (PMID 27084336)
32. Thioredoxin:TXNIP (TXNIP:TXN {active}) [microglia] => TXN {oxidized} [microglia] + TXNIP [microglia] (dissociation; catalysed by ROS [microglia]; PMID 20168318, 23383169)
33. ROS [microglia] activates NFE2L2 cascade [nucleus] (PMID 24597893, 24455696)
34. ROS [microglia] activates NLRP3 inflammasome complex (NLRP3:CASP1:PYCARD) [microglia] (PMID 27084336)
35. TXNIP [microglia] activates NLRP3 inflammasome complex (NLRP3:CASP1:PYCARD) [microglia] (PMID 20168318)
36. CTSB [microglia] activates NLRP3 inflammasome complex (NLRP3:CASP1:PYCARD) [microglia] (PMID 20168318, 27084336, 23383169, 21508263)
37. Fc receptors (FCGR2B:FCGR2A) [microglia] activates phagocytosis [microglia] (PMID 24395130, 19840553, 25191216, 19302484, 24625061)
38. TFEB {acetylated at S211} [nucleus] => TF TFEB (TFEB) {active} [nucleus] (catalysed by SIRT1 [nucleus]; PMID 27209302, 26968346)
39. TF TFEB (TFEB) {active} [nucleus] activates VPS18 mRNA [nucleus] (PMID 27209302, 26968346)
40. TF TFEB (TFEB) {active} [nucleus] activates LAMP1 mRNA [nucleus] (PMID 27209302, 26968346)
41. TF TFEB (TFEB) {active} [nucleus] activates CTSF mRNA [nucleus] (PMID 27209302, 26968346)
42. TF TFEB (TFEB) {active} [nucleus] activates CLCN7 mRNA [nucleus] (PMID 27209302, 26968346)
43. TF TFEB (TFEB) {active} [nucleus] activates HEXA mRNA [nucleus] (PMID 27209302, 26968346)
44. TF TFEB (TFEB) {active} [nucleus] activates VPS11 mRNA [nucleus] (PMID 27209302, 26968346)
45. TF TFEB (TFEB) {active} [nucleus] activates CTSD mRNA [nucleus] (PMID 27209302, 26968346)
46. TF TFEB (TFEB) {active} [nucleus] activates CTSA mRNA [nucleus] (PMID 27209302, 26968346)
47. VPS18 mRNA [nucleus] activates lysosome organisation [nucleus] (PMID 27209302, 26968346)
48. LAMP1 mRNA [nucleus] activates lysosome organisation [nucleus] (PMID 27209302, 26968346)
49. CTSF mRNA [nucleus] activates lysosome organisation [nucleus] (PMID 27209302, 26968346)
50. CLCN7 mRNA [nucleus] activates lysosome organisation [nucleus] (PMID 27209302, 21441306, 26968346)
51. HEXA mRNA [nucleus] activates lysosome organisation [nucleus] (PMID 27209302, 26968346)
52. VPS11 mRNA [nucleus] activates lysosome organisation [nucleus] (PMID 27209302, 26968346)
53. CTSD mRNA [nucleus] activates lysosome organisation [nucleus] (PMID 27209302, 26968346)
54. CTSA mRNA [nucleus] activates lysosome organisation [nucleus] (PMID 27209302, 26968346)
55. MSR1 [microglia] activates phagocytosis [microglia] (PMID 24395130, 19840553, 19302484, 24625061)
56. (synthesis) => NLRP3 components (NLRP3 mRNA:CASP1 mRNA:PYCARD mRNA) [nucleus] (stimulated by TF NFKB (RELA:NFKB1) {active} [nucleus]; PMID 34507948)
57. NLRP3 components (NLRP3 mRNA:CASP1 mRNA:PYCARD mRNA) [nucleus] => CASP1 [microglia] + NLRP3 [microglia] + PYCARD [microglia] (PMID 34507948)
58. CASP1 [microglia] + NLRP3 [microglia] + PYCARD [microglia] => NLRP3 inflammasome complex (NLRP3:CASP1:PYCARD) [microglia] (stimulated by TLR5 {active} [microglia]; PMID 25594175, 34507948)
59. CTSB [phagolysosome] => CTSB [microglia] (catalysed by lysosome rupture [phagolysosome]; PMID 20168318, 23383169)
60. APP => APP [phagosome] (transport; catalysed by Immunoglobulin Fc receptors (FCGR1A:FCGR3A:FCGR2B) [microglia]; PMID 25191216, 24625061)
61. APP [phagosome] activates lysosome rupture [phagolysosome] (PMID 23812099, 24625061)
62. ROS [phagolysosome] => ROS [microglia] (catalysed by lysosome rupture [phagolysosome]; PMID 20168318, 23383169)
63. fibril (SNCA) => fibril (SNCA) [phagosome] (transport; catalysed by MERTK [microglia], LGALS3, CD36 [microglia]; PMID 25387690, 17537546, 23383169, 21792939)
64. SNCA => SNCA [phagosome] (transport; catalysed by MERTK [microglia], LGALS3, CD36 [microglia], Immunoglobulin Fc receptors (FCGR1A:FCGR3A:FCGR2B) [microglia]; PMID 23186369, 23921129, 16219675, 25387690, 17537546, 21792939)
65. fibril (SNCA) [phagosome] => fibril (SNCA) [phagolysosome] (PMID 23383169)
66. fibril (SNCA) [phagolysosome] activates lysosome rupture [phagolysosome] (PMID 23383169, 23386811, 23634225, 23506036)
67. SNCA [phagosome] => (degraded) (PMID 23186369, 23921129, 16219675, 25387690, 17537546, 21792939)
68. fibril (SNCA) activates TLR2 {active} [microglia] (PMID 34507948)
69. fibril (SNCA) activates NLRP3 inflammasome complex (NLRP3:CASP1:PYCARD) [microglia] (PMID 26272943, 27084336)
70. fibril (SNCA) may activate CX3CR1 [microglia] (PMID 26469270)
71. fibril (SNCA) activates TLR5 {active} [microglia] (PMID 34507948)
72. TLR2 {active} [microglia] activates TF NFKB (RELA:NFKB1) {active} [nucleus] (PMID 34507948)
73. TF NFKB (RELA:NFKB1) {active} [nucleus] inhibits TREM2 mRNA [nucleus] (PMID 23462268)
74. TREM2 mRNA [nucleus] activates phagocytosis [microglia] (PMID 23462268)
75. CX3CR1 [microglia] activates MHC class II receptor activity [microglia] (PMID 26469270)
76. MHC class II receptor activity [microglia] activates phagocytosis [microglia] (PMID 26469270)
77. SNCA => SNCA [microglia] (transport; requires TLR4 [microglia]; PMID 28676095)
78. SNCA => protofibril (SNCA) (inhibited by TLR4 [microglia]; PMID 28676095)
79. SNCA activates TLR5 {active} [microglia] (PMID 34507948)
80. SNCA activates TLR2 {active} [microglia] (PMID 34507948)
81. NADPH oxidase complex (CYBB:NCF4:NCF1 {phosphorylated}:RAC1 {GTP}:NCF2 {phosphorylated}:RAC2 {GTP}:CYBA) {active} [phagolysosome] activates ROS [phagolysosome] (PMID 23386811)
82. LRRK2 [microglia] => LRRK2 {phosphorylated at S935} [microglia] (requires TLR4 [microglia]; PMID 24682598)
83. LRRK2 {phosphorylated at S935} [microglia] => LRRK2 dimer (LRRK2 {phosphorylated at S935}) [autophagosome] (PMID 24682598)
84. LRRK2 dimer (LRRK2 {phosphorylated at S935}) [autophagosome] activates positive regulation of autophagy [microglia] (PMID 24682598)
85. F2 activates TLR4 [microglia] (PMID 26440368)
86. TLR4 [microglia] activates phagocytosis [microglia] (PMID 28676095)
87. TLR4 [microglia] activates neuron projection maintenance (PMID 26440368)
88. TLR4 [microglia] inhibits inflammatory response [microglia] (PMID 28676095)
89. TLR4 [microglia] activates motor activity [microglia] (PMID 28676095)
90. CD36 [microglia] activates phagocytosis [microglia] (PMID 24395130, 19840553, 19302484, 24625061)
91. Immunoglobulin Fc receptors (FCGR1A:FCGR3A:FCGR2B) [microglia] activates NFkB cascade [microglia] (PMID 23186369)
92. MPLA activates TLR4 [microglia] (PMID 28676095)
93. NO [microglia] => NO (transport; requires glucose deprivation and LPS; PMID 28176274)
94. IL1B [microglia] => IL1B (transport; requires glucose deprivation, LPS; PMID 28176274)
95. glucose deprivation activates phagocytosis [microglia] (PMID 28176274)
96. glucose deprivation inhibits lipid storage [microglia] (PMID 28176274)
97. LPS activates TLR4 [microglia] (PMID 24682598, 26157004, 27224303, 25907448)

Genes: NLRP3, CASP1, PYCARD, HSPA4, SNCA, CYBB, NCF4, NCF1, RAC1, NCF2, RAC2, CYBA, FCGR2B, FCGR2A, FCGR1A, FCGR3A, TYROBP, TREM2, SYK, TXNIP, TXN, LRRK2, HSPD1, APOE, TFEB, DRD1, PTPN6, RELA, NFKB1, F2, CLCN7, CD36, MARCHF7, APP, IL1B, PRKAA1, CTSA, CTSB, BDNF, VPS18, SIRT1, DRD3, LAMP1, CX3CR1, CTSD, TLR4, MSR1, TRPC3, MERTK, VPS11, HEXA, TSPO, CTSF, TNF, LGALS3, TLR2, TLR5

Small molecules and drugs: ADP, dopamine, cAMP, ROS, Ca2+, LPS, NO, MPLA

Outcomes and processes: phagocytosis, lysosome organisation, glucose deprivation, NFkB cascade, cytokine production involved in inflammatory response, autophagy, positive regulation of autophagy, activated microglia M1, inlfammatory response, microglia cell mediated neurotoxicity, endocytosis, inflammatory response, NFE2L2 cascade, neuron projection maintenance, lipid storage, MHC class II receptor activity, lysosome rupture, motor activity